# MBNL3
Organism: Homo sapiens
Identifier: Q9NUK0
Protein name: Muscleblind-like protein 3

Regulation collected from pathway and interaction resources:
1. Signalling regulators without a cited paper, each activates MBNL3: AGER, AURKB, BMX, BTK, CAMKK1, CDK4, CDK5, CDK6, CDK7, CDKL3, CDKL5, CILK1, CLK2, CSNK1E, DDR1, DYRK2, DYRK4, FGFR4, LCK, MAP3K13, MAP3K14, MAP4K2, MAPKAPK5, MKNK2, MOS, MYO3A, NEK7, NEK8, NPR2, NRBP1, PAK1, PKN1, PRKACB, PRP4K, PTK6, RPS6KA2, RPS6KA6, SCYL2, SRPK2, STK17A, STK4, STK40, STYK1, TGFBR2, TNK2, TNNI3K, TRIB3, UHMK1, WEE1, YES1, ZAP70 [Wang]
2. AR (Androgen receptor) regulates transcription of MBNL3 [HTRIdb; PMID 20610535]
3. FOXP3 (Forkhead box protein P3) regulates transcription of MBNL3 [HTRIdb; PMID 20554955]
4. hsa-miR-30a-5p targets the mRNA of MBNL3 [miRTarBase; PMID 26840300]
5. hsa-miR-30b-5p targets the mRNA of MBNL3 [miRTarBase; PMID 26840300]
6. hsa-miR-30e-5p;hsa-miR-30e targets the mRNA of MBNL3 [miRTarBase; PMID 26840300]

Intercellular roles and location: intracellular